Coumestrol (part 2 of 8)
Homo sapiens, Comparative Toxicogenomics Database, MeSH D003375

- Coumestrol inhibits the reaction [Phosphates promotes the reaction [menatetrenone results in increased expression of BMP2 mRNA]] (PMID 31843813)
- [Coumestrol co-treated with Resveratrol] results in increased expression of BMP5 mRNA (PMID 19167446)
- [Coumestrol co-treated with 2,3-bis(3'-hydroxybenzyl)butyrolactone] results in decreased expression of BMP7 mRNA (PMID 19167446)
- [Coumestrol co-treated with Resveratrol] results in decreased expression of BMP7 mRNA (PMID 19167446)
- [Coumestrol co-treated with 2,3-bis(3'-hydroxybenzyl)butyrolactone] results in decreased expression of BMPR2 mRNA (PMID 19167446)
- [Coumestrol co-treated with Resveratrol] results in decreased expression of BMPR2 mRNA (PMID 19167446)
- [Coumestrol co-treated with Resveratrol] results in increased expression of BORA mRNA (PMID 19167446)
- [Coumestrol co-treated with 2,3-bis(3'-hydroxybenzyl)butyrolactone] results in increased expression of BRAT1 mRNA (PMID 19167446)
- [Coumestrol co-treated with 2,3-bis(3'-hydroxybenzyl)butyrolactone] results in increased expression of BRCA1 mRNA (PMID 19167446)
- [Coumestrol co-treated with Resveratrol] results in increased expression of BRCA1 mRNA (PMID 19167446)
- [Coumestrol co-treated with 2,3-bis(3'-hydroxybenzyl)butyrolactone] results in increased expression of BRCA2 mRNA (PMID 19167446)
- [Coumestrol co-treated with Resveratrol] results in increased expression of BRCA2 mRNA (PMID 19167446)
- [Coumestrol co-treated with 2,3-bis(3'-hydroxybenzyl)butyrolactone] results in increased expression of BRI3BP mRNA (PMID 19167446)
- [Coumestrol co-treated with 2,3-bis(3'-hydroxybenzyl)butyrolactone] results in decreased expression of BRWD1 mRNA (PMID 19167446)
- [Coumestrol co-treated with 2,3-bis(3'-hydroxybenzyl)butyrolactone] results in decreased expression of BSDC1 mRNA (PMID 19167446)
- [Coumestrol co-treated with 2,3-bis(3'-hydroxybenzyl)butyrolactone] results in increased expression of BSG mRNA (PMID 19167446)
- [Coumestrol co-treated with 2,3-bis(3'-hydroxybenzyl)butyrolactone] results in decreased expression of BTG1 mRNA (PMID 19167446)
- [Coumestrol co-treated with Resveratrol] results in decreased expression of BTG1 mRNA (PMID 19167446)
- [Coumestrol co-treated with Resveratrol] results in decreased expression of BTG2 mRNA (PMID 19167446)
- [Coumestrol co-treated with Resveratrol] results in increased expression of BUB1 mRNA (PMID 19167446)
- [Coumestrol co-treated with 2,3-bis(3'-hydroxybenzyl)butyrolactone] results in increased expression of BUB1B mRNA (PMID 19167446)
- [Coumestrol co-treated with Resveratrol] results in increased expression of BUB1B mRNA (PMID 19167446)
- [Coumestrol co-treated with Resveratrol] results in decreased expression of C1ORF115 mRNA (PMID 19167446)
- [Coumestrol co-treated with Resveratrol] results in increased expression of C2ORF69 mRNA (PMID 19167446)
- [Coumestrol co-treated with Resveratrol] results in increased expression of C4ORF46 mRNA (PMID 19167446)
- [Coumestrol co-treated with 2,3-bis(3'-hydroxybenzyl)butyrolactone] results in increased expression of C5 mRNA (PMID 19167446)
- [Coumestrol co-treated with 2,3-bis(3'-hydroxybenzyl)butyrolactone] results in increased expression of C5ORF34 mRNA (PMID 19167446)
- [Coumestrol co-treated with 2,3-bis(3'-hydroxybenzyl)butyrolactone] results in decreased expression of C9ORF152 mRNA (PMID 19167446)
- [Coumestrol co-treated with 2,3-bis(3'-hydroxybenzyl)butyrolactone] results in increased expression of C9ORF40 mRNA (PMID 19167446)
- [Coumestrol co-treated with Resveratrol] results in increased expression of C9ORF40 mRNA (PMID 19167446)
- [Coumestrol co-treated with 2,3-bis(3'-hydroxybenzyl)butyrolactone] results in increased expression of CA12 mRNA (PMID 19167446)
- [Coumestrol co-treated with Resveratrol] results in increased expression of CA2 mRNA (PMID 19167446)
- [Coumestrol co-treated with Resveratrol] results in increased expression of CACYBP mRNA (PMID 19167446)
- [Coumestrol co-treated with 2,3-bis(3'-hydroxybenzyl)butyrolactone] results in decreased expression of CADM1 mRNA (PMID 19167446)
- [Coumestrol co-treated with Resveratrol] results in increased expression of CALCR mRNA (PMID 19167446)
- [Coumestrol co-treated with 2,3-bis(3'-hydroxybenzyl)butyrolactone] results in increased expression of CALM3 mRNA (PMID 19167446)
- [Coumestrol co-treated with 2,3-bis(3'-hydroxybenzyl)butyrolactone] results in increased expression of CALU mRNA (PMID 19167446)
- [Coumestrol co-treated with 2,3-bis(3'-hydroxybenzyl)butyrolactone] results in decreased expression of CAMK2D mRNA (PMID 19167446)
- [Coumestrol co-treated with 2,3-bis(3'-hydroxybenzyl)butyrolactone] results in decreased expression of CAMK2N1 mRNA (PMID 19167446)
- [Coumestrol co-treated with Resveratrol] results in decreased expression of CAMK2N1 mRNA (PMID 19167446)
- [Coumestrol co-treated with 2,3-bis(3'-hydroxybenzyl)butyrolactone] results in increased expression of CARHSP1 mRNA (PMID 19167446)
- [Coumestrol co-treated with Resveratrol] results in increased expression of CASP8AP2 mRNA (PMID 19167446)
- [Coumestrol co-treated with 2,3-bis(3'-hydroxybenzyl)butyrolactone] results in decreased expression of CAST mRNA (PMID 19167446)
- [Coumestrol co-treated with Resveratrol] results in increased expression of CAV1 mRNA (PMID 19167446)
- [Coumestrol co-treated with 2,3-bis(3'-hydroxybenzyl)butyrolactone] results in increased expression of CBFB mRNA (PMID 19167446)
- [Coumestrol co-treated with Resveratrol] results in increased expression of CBFB mRNA (PMID 19167446)
- [Coumestrol co-treated with 2,3-bis(3'-hydroxybenzyl)butyrolactone] results in decreased expression of CBLB mRNA (PMID 19167446)
- [Coumestrol co-treated with Resveratrol] results in increased expression of CBX5 mRNA (PMID 19167446)
- [Coumestrol co-treated with Resveratrol] results in increased expression of CCDC117 mRNA (PMID 19167446)
- [Coumestrol co-treated with 2,3-bis(3'-hydroxybenzyl)butyrolactone] results in increased expression of CCDC14 mRNA (PMID 19167446)
- [Coumestrol co-treated with Resveratrol] results in increased expression of CCDC14 mRNA (PMID 19167446)
- [Coumestrol co-treated with 2,3-bis(3'-hydroxybenzyl)butyrolactone] results in increased expression of CCDC34 mRNA (PMID 19167446)
- [Coumestrol co-treated with 2,3-bis(3'-hydroxybenzyl)butyrolactone] results in decreased expression of CCN1 mRNA (PMID 19167446)
- [Coumestrol co-treated with 2,3-bis(3'-hydroxybenzyl)butyrolactone] results in increased expression of CCN5 mRNA (PMID 19167446)
- [Coumestrol co-treated with Resveratrol] results in increased expression of CCN5 mRNA (PMID 19167446)
- ESR1 protein inhibits the reaction [Coumestrol results in increased expression of CCN5 mRNA] (PMID 23384675)
- [Coumestrol co-treated with ESR1 protein] results in increased expression of CCNA2 mRNA (PMID 18310284)
- ESR2 protein affects the reaction [[Coumestrol co-treated with ESR1 protein] results in increased expression of CCNA2 mRNA] (PMID 18310284)
- [Coumestrol co-treated with 2,3-bis(3'-hydroxybenzyl)butyrolactone] results in increased expression of CCNB1 mRNA (PMID 19167446)
- [Coumestrol co-treated with Resveratrol] results in increased expression of CCNB1 mRNA (PMID 19167446)
- [Coumestrol co-treated with 2,3-bis(3'-hydroxybenzyl)butyrolactone] results in increased expression of CCNB2 mRNA (PMID 19167446)
- [Coumestrol co-treated with Resveratrol] results in increased expression of CCNB2 mRNA (PMID 19167446)
- CCND1 protein promotes the reaction [Coumestrol results in increased activity of ESR1 protein] (PMID 16328721)
- [Coumestrol co-treated with 2,3-bis(3'-hydroxybenzyl)butyrolactone] results in increased expression of CCNE2 mRNA (PMID 19167446)
- [Coumestrol co-treated with Resveratrol] results in increased expression of CCNE2 mRNA (PMID 19167446)
- [Coumestrol co-treated with 2,3-bis(3'-hydroxybenzyl)butyrolactone] results in increased expression of CCNF mRNA (PMID 19167446)
- [Coumestrol co-treated with Resveratrol] results in increased expression of CCP110 mRNA (PMID 19167446)
- [Coumestrol co-treated with 2,3-bis(3'-hydroxybenzyl)butyrolactone] results in decreased expression of CCPG1 mRNA (PMID 19167446)
- [Coumestrol co-treated with Resveratrol] results in decreased expression of CD24 mRNA (PMID 19167446)
- [Coumestrol co-treated with Resveratrol] results in increased expression of CD44 mRNA (PMID 19167446)
- [Coumestrol co-treated with 2,3-bis(3'-hydroxybenzyl)butyrolactone] results in decreased expression of CD55 mRNA (PMID 19167446)
- [Coumestrol co-treated with 2,3-bis(3'-hydroxybenzyl)butyrolactone] results in decreased expression of CD59 mRNA (PMID 19167446)
- [Coumestrol co-treated with 2,3-bis(3'-hydroxybenzyl)butyrolactone] results in increased expression of CDC25A mRNA (PMID 19167446)
- [Coumestrol co-treated with Resveratrol] results in increased expression of CDC25A mRNA (PMID 19167446)
- [Coumestrol co-treated with 2,3-bis(3'-hydroxybenzyl)butyrolactone] results in increased expression of CDC25C mRNA (PMID 19167446)
- [Coumestrol co-treated with Resveratrol] results in increased expression of CDC25C mRNA (PMID 19167446)
- [Coumestrol co-treated with 2,3-bis(3'-hydroxybenzyl)butyrolactone] results in increased expression of CDC27 mRNA (PMID 19167446)
- [Coumestrol co-treated with Resveratrol] results in increased expression of CDC27 mRNA (PMID 19167446)
- [Coumestrol co-treated with 2,3-bis(3'-hydroxybenzyl)butyrolactone] results in increased expression of CDC45 mRNA (PMID 19167446)
- [Coumestrol co-treated with Resveratrol] results in increased expression of CDC45 mRNA (PMID 19167446)
- [Coumestrol co-treated with 2,3-bis(3'-hydroxybenzyl)butyrolactone] results in increased expression of CDC6 mRNA (PMID 19167446)
- [Coumestrol co-treated with Resveratrol] results in increased expression of CDC6 mRNA (PMID 19167446)
- [Coumestrol co-treated with 2,3-bis(3'-hydroxybenzyl)butyrolactone] results in increased expression of CDC7 mRNA (PMID 19167446)
- [Coumestrol co-treated with Resveratrol] results in increased expression of CDC7 mRNA (PMID 19167446)
- [Coumestrol co-treated with 2,3-bis(3'-hydroxybenzyl)butyrolactone] results in increased expression of CDCA2 mRNA (PMID 19167446)
- [Coumestrol co-treated with Resveratrol] results in increased expression of CDCA2 mRNA (PMID 19167446)
- [Coumestrol co-treated with 2,3-bis(3'-hydroxybenzyl)butyrolactone] results in increased expression of CDCA3 mRNA (PMID 19167446)
- [Coumestrol co-treated with ESR1 protein] results in increased expression of CDCA3 mRNA (PMID 18310284)
- [Coumestrol co-treated with Resveratrol] results in increased expression of CDCA3 mRNA (PMID 19167446)
- ESR2 protein affects the reaction [[Coumestrol co-treated with ESR1 protein] results in increased expression of CDCA3 mRNA] (PMID 18310284)
- [Coumestrol co-treated with 2,3-bis(3'-hydroxybenzyl)butyrolactone] results in increased expression of CDCA4 mRNA (PMID 19167446)
- [Coumestrol co-treated with Resveratrol] results in increased expression of CDCA4 mRNA (PMID 19167446)
- [Coumestrol co-treated with 2,3-bis(3'-hydroxybenzyl)butyrolactone] results in increased expression of CDCA5 mRNA (PMID 19167446)
- [Coumestrol co-treated with Resveratrol] results in increased expression of CDCA5 mRNA (PMID 19167446)
- [Coumestrol co-treated with 2,3-bis(3'-hydroxybenzyl)butyrolactone] results in increased expression of CDCA7L mRNA (PMID 19167446)
- [Coumestrol co-treated with Resveratrol] results in increased expression of CDCA7L mRNA (PMID 19167446)
- [Coumestrol co-treated with 2,3-bis(3'-hydroxybenzyl)butyrolactone] results in increased expression of CDCA8 mRNA (PMID 19167446)
- [Coumestrol co-treated with Resveratrol] results in increased expression of CDCA8 mRNA (PMID 19167446)
- [Coumestrol co-treated with 2,3-bis(3'-hydroxybenzyl)butyrolactone] results in increased expression of CDH12 mRNA (PMID 19167446)
- [Coumestrol co-treated with Resveratrol] results in increased expression of CDH12 mRNA (PMID 19167446)
- [Coumestrol co-treated with 2,3-bis(3'-hydroxybenzyl)butyrolactone] results in increased expression of CDK1 mRNA (PMID 19167446)
- [Coumestrol co-treated with Resveratrol] results in increased expression of CDK1 mRNA (PMID 19167446)
- [Coumestrol co-treated with 2,3-bis(3'-hydroxybenzyl)butyrolactone] results in decreased expression of CDK17 mRNA (PMID 19167446)
- [Coumestrol co-treated with 2,3-bis(3'-hydroxybenzyl)butyrolactone] results in increased expression of CDK2AP2 mRNA (PMID 19167446)
- [Coumestrol co-treated with 2,3-bis(3'-hydroxybenzyl)butyrolactone] results in increased expression of CDK5RAP2 mRNA (PMID 19167446)
- [Coumestrol co-treated with Resveratrol] results in increased expression of CDK5RAP2 mRNA (PMID 19167446)
- [Coumestrol co-treated with Resveratrol] results in decreased expression of CDKL5 mRNA (PMID 19167446)
- [Coumestrol co-treated with 2,3-bis(3'-hydroxybenzyl)butyrolactone] results in decreased expression of CDKN1A mRNA (PMID 19167446)
- [Coumestrol co-treated with 2,3-bis(3'-hydroxybenzyl)butyrolactone] results in decreased expression of CDKN2B mRNA (PMID 19167446)
- [Coumestrol co-treated with Resveratrol] results in decreased expression of CDKN2B mRNA (PMID 19167446)
- [Coumestrol co-treated with 2,3-bis(3'-hydroxybenzyl)butyrolactone] results in increased expression of CDKN2C mRNA (PMID 19167446)
- [Coumestrol co-treated with ESR1 protein] results in increased expression of CDKN2C mRNA (PMID 18310284)
- ESR2 protein promotes the reaction [[Coumestrol co-treated with ESR1 protein] results in increased expression of CDKN2C mRNA] (PMID 18310284)
- [Coumestrol co-treated with 2,3-bis(3'-hydroxybenzyl)butyrolactone] results in increased expression of CDKN3 mRNA (PMID 19167446)
- [Coumestrol co-treated with ESR1 protein] results in increased expression of CDKN3 mRNA (PMID 18310284)
- [Coumestrol co-treated with Resveratrol] results in increased expression of CDKN3 mRNA (PMID 19167446)
- ESR2 protein promotes the reaction [[Coumestrol co-treated with ESR1 protein] results in increased expression of CDKN3 mRNA] (PMID 18310284)
- [Coumestrol co-treated with 2,3-bis(3'-hydroxybenzyl)butyrolactone] results in decreased expression of CDS1 mRNA (PMID 19167446)
- [Coumestrol co-treated with 2,3-bis(3'-hydroxybenzyl)butyrolactone] results in increased expression of CDT1 mRNA (PMID 19167446)
- [Coumestrol co-treated with Resveratrol] results in increased expression of CDT1 mRNA (PMID 19167446)
- [Coumestrol co-treated with Resveratrol] results in increased expression of CDV3 mRNA (PMID 19167446)
- [Coumestrol co-treated with 2,3-bis(3'-hydroxybenzyl)butyrolactone] results in decreased expression of CEBPD mRNA (PMID 19167446)
- [Coumestrol co-treated with 2,3-bis(3'-hydroxybenzyl)butyrolactone] results in increased expression of CELSR2 mRNA (PMID 19167446)
- [Coumestrol co-treated with Resveratrol] results in increased expression of CELSR2 mRNA (PMID 19167446)
- [Coumestrol co-treated with 2,3-bis(3'-hydroxybenzyl)butyrolactone] results in increased expression of CENPA mRNA (PMID 19167446)
- [Coumestrol co-treated with Resveratrol] results in increased expression of CENPA mRNA (PMID 19167446)
- [Coumestrol co-treated with Resveratrol] results in increased expression of CENPE mRNA (PMID 19167446)
- [Coumestrol co-treated with 2,3-bis(3'-hydroxybenzyl)butyrolactone] results in increased expression of CENPF mRNA (PMID 19167446)
- [Coumestrol co-treated with ESR1 protein] results in increased expression of CENPF mRNA (PMID 18310284)
- [Coumestrol co-treated with Resveratrol] results in increased expression of CENPF mRNA (PMID 19167446)
- ESR2 protein affects the reaction [[Coumestrol co-treated with ESR1 protein] results in increased expression of CENPF mRNA] (PMID 18310284)
- [Coumestrol co-treated with 2,3-bis(3'-hydroxybenzyl)butyrolactone] results in increased expression of CENPH mRNA (PMID 19167446)
- [Coumestrol co-treated with Resveratrol] results in increased expression of CENPH mRNA (PMID 19167446)
- [Coumestrol co-treated with 2,3-bis(3'-hydroxybenzyl)butyrolactone] results in increased expression of CENPI mRNA (PMID 19167446)
- [Coumestrol co-treated with 2,3-bis(3'-hydroxybenzyl)butyrolactone] results in increased expression of CENPL mRNA (PMID 19167446)
- [Coumestrol co-treated with Resveratrol] results in increased expression of CENPL mRNA (PMID 19167446)
- [Coumestrol co-treated with Resveratrol] results in increased expression of CENPM mRNA (PMID 19167446)
- [Coumestrol co-treated with 2,3-bis(3'-hydroxybenzyl)butyrolactone] results in increased expression of CENPN mRNA (PMID 19167446)
- [Coumestrol co-treated with Resveratrol] results in increased expression of CENPN mRNA (PMID 19167446)
- [Coumestrol co-treated with 2,3-bis(3'-hydroxybenzyl)butyrolactone] results in increased expression of CENPO mRNA (PMID 19167446)
- [Coumestrol co-treated with Resveratrol] results in increased expression of CENPO mRNA (PMID 19167446)
- [Coumestrol co-treated with 2,3-bis(3'-hydroxybenzyl)butyrolactone] results in increased expression of CENPQ mRNA (PMID 19167446)
- [Coumestrol co-treated with Resveratrol] results in increased expression of CENPQ mRNA (PMID 19167446)
- [Coumestrol co-treated with 2,3-bis(3'-hydroxybenzyl)butyrolactone] results in increased expression of CENPS mRNA (PMID 19167446)
- [Coumestrol co-treated with Resveratrol] results in increased expression of CENPS mRNA (PMID 19167446)
- [Coumestrol co-treated with 2,3-bis(3'-hydroxybenzyl)butyrolactone] results in increased expression of CENPU mRNA (PMID 19167446)
- [Coumestrol co-treated with Resveratrol] results in increased expression of CENPU mRNA (PMID 19167446)
- [Coumestrol co-treated with 2,3-bis(3'-hydroxybenzyl)butyrolactone] results in increased expression of CENPW mRNA (PMID 19167446)
- [Coumestrol co-treated with Resveratrol] results in increased expression of CENPW mRNA (PMID 19167446)
- [Coumestrol co-treated with Resveratrol] results in increased expression of CEP128 mRNA (PMID 19167446)
- [Coumestrol co-treated with Resveratrol] results in increased expression of CEP152 mRNA (PMID 19167446)
- [Coumestrol co-treated with 2,3-bis(3'-hydroxybenzyl)butyrolactone] results in increased expression of CEP55 mRNA (PMID 19167446)
- [Coumestrol co-treated with Resveratrol] results in increased expression of CEP55 mRNA (PMID 19167446)
- [Coumestrol co-treated with Resveratrol] results in increased expression of CEP57 mRNA (PMID 19167446)
- [Coumestrol co-treated with 2,3-bis(3'-hydroxybenzyl)butyrolactone] results in increased expression of CEP78 mRNA (PMID 19167446)
- [Coumestrol co-treated with Resveratrol] results in increased expression of CEP78 mRNA (PMID 19167446)
- [Coumestrol co-treated with 2,3-bis(3'-hydroxybenzyl)butyrolactone] results in increased expression of CEP85 mRNA (PMID 19167446)
- [Coumestrol co-treated with 2,3-bis(3'-hydroxybenzyl)butyrolactone] results in increased expression of CHAC2 mRNA (PMID 19167446)
- [Coumestrol co-treated with Resveratrol] results in increased expression of CHAC2 mRNA (PMID 19167446)
- [Coumestrol co-treated with 2,3-bis(3'-hydroxybenzyl)butyrolactone] results in increased expression of CHAF1A mRNA (PMID 19167446)
- [Coumestrol co-treated with Resveratrol] results in increased expression of CHAF1A mRNA (PMID 19167446)
- [Coumestrol co-treated with 2,3-bis(3'-hydroxybenzyl)butyrolactone] results in increased expression of CHAF1B mRNA (PMID 19167446)
- [Coumestrol co-treated with 2,3-bis(3'-hydroxybenzyl)butyrolactone] results in decreased expression of CHD2 mRNA (PMID 19167446)
- [Coumestrol co-treated with 2,3-bis(3'-hydroxybenzyl)butyrolactone] results in increased expression of CHEK1 mRNA (PMID 19167446)
- [Coumestrol co-treated with Resveratrol] results in increased expression of CHEK1 mRNA (PMID 19167446)
- [Coumestrol co-treated with 2,3-bis(3'-hydroxybenzyl)butyrolactone] results in increased expression of CHEK2 mRNA (PMID 19167446)
- [Coumestrol co-treated with Resveratrol] results in increased expression of CHEK2 mRNA (PMID 19167446)
- [Coumestrol co-treated with 2,3-bis(3'-hydroxybenzyl)butyrolactone] results in decreased expression of CHES1 mRNA (PMID 19167446)
- [Coumestrol co-treated with 2,3-bis(3'-hydroxybenzyl)butyrolactone] results in increased expression of CHPT1 mRNA (PMID 19167446)
- [Coumestrol co-treated with Resveratrol] results in increased expression of CIP2A mRNA (PMID 19167446)
- [Coumestrol co-treated with Resveratrol] results in increased expression of CIT mRNA (PMID 19167446)
- [Coumestrol co-treated with 2,3-bis(3'-hydroxybenzyl)butyrolactone] results in decreased expression of CITED2 mRNA (PMID 19167446)
- [Coumestrol co-treated with Resveratrol] results in increased expression of CKAP2 mRNA (PMID 19167446)
- [Coumestrol co-treated with Resveratrol] results in increased expression of CKAP2L mRNA (PMID 19167446)
- [Coumestrol co-treated with 2,3-bis(3'-hydroxybenzyl)butyrolactone] results in increased expression of CKAP5 mRNA (PMID 19167446)
- [Coumestrol co-treated with 2,3-bis(3'-hydroxybenzyl)butyrolactone] results in increased expression of CKLF mRNA (PMID 19167446)
- [Coumestrol co-treated with 2,3-bis(3'-hydroxybenzyl)butyrolactone] results in increased expression of CKS1B mRNA (PMID 19167446)
- [Coumestrol co-treated with Resveratrol] results in increased expression of CKS1B mRNA (PMID 19167446)
- [Coumestrol co-treated with 2,3-bis(3'-hydroxybenzyl)butyrolactone] results in increased expression of CKS2 mRNA (PMID 19167446)
- [Coumestrol co-treated with Resveratrol] results in increased expression of CKS2 mRNA (PMID 19167446)
- [Coumestrol co-treated with ESR1 protein] results in increased expression of CLCC1 mRNA (PMID 18310284)
- ESR2 protein affects the reaction [[Coumestrol co-treated with ESR1 protein] results in increased expression of CLCC1 mRNA] (PMID 18310284)
- [Coumestrol co-treated with 2,3-bis(3'-hydroxybenzyl)butyrolactone] results in decreased expression of CLDN1 mRNA (PMID 19167446)
- [Coumestrol co-treated with Resveratrol] results in decreased expression of CLDN1 mRNA (PMID 19167446)
- [Coumestrol co-treated with 2,3-bis(3'-hydroxybenzyl)butyrolactone] results in decreased expression of CLDN4 mRNA (PMID 19167446)
- [Coumestrol co-treated with 2,3-bis(3'-hydroxybenzyl)butyrolactone] results in decreased expression of CLIP1 mRNA (PMID 19167446)
- [Coumestrol co-treated with 2,3-bis(3'-hydroxybenzyl)butyrolactone] results in increased expression of CLN6 mRNA (PMID 19167446)
- [Coumestrol co-treated with 2,3-bis(3'-hydroxybenzyl)butyrolactone] results in decreased expression of CLU mRNA (PMID 19167446)
- [Coumestrol co-treated with 2,3-bis(3'-hydroxybenzyl)butyrolactone] results in increased expression of CMC2 mRNA (PMID 19167446)
- [Coumestrol co-treated with Resveratrol] results in increased expression of CMC2 mRNA (PMID 19167446)
- [Coumestrol co-treated with Resveratrol] results in increased expression of CMSS1 mRNA (PMID 19167446)
- [Coumestrol co-treated with 2,3-bis(3'-hydroxybenzyl)butyrolactone] results in increased expression of COL21A1 mRNA (PMID 19167446)
- [Coumestrol co-treated with Resveratrol] results in increased expression of COL21A1 mRNA (PMID 19167446)
- [Coumestrol co-treated with Resveratrol] results in decreased expression of COMT mRNA (PMID 19167446)
- [Coumestrol co-treated with Resveratrol] results in increased expression of COQ2 mRNA (PMID 19167446)
- [Coumestrol co-treated with Resveratrol] results in decreased expression of CORO1B mRNA (PMID 19167446)
- [Coumestrol co-treated with Resveratrol] results in decreased expression of CORO2A mRNA (PMID 19167446)
- [Coumestrol co-treated with Resveratrol] results in decreased expression of CPEB2 mRNA (PMID 19167446)
- [Coumestrol co-treated with 2,3-bis(3'-hydroxybenzyl)butyrolactone] results in decreased expression of CRACD mRNA (PMID 19167446)
- [Coumestrol co-treated with Resveratrol] results in decreased expression of CREB3L4 mRNA (PMID 19167446)
- [Coumestrol co-treated with Resveratrol] results in decreased expression of CRIP2 mRNA (PMID 19167446)
- [Coumestrol co-treated with 2,3-bis(3'-hydroxybenzyl)butyrolactone] results in decreased expression of CRY1 mRNA (PMID 19167446)
- [Coumestrol co-treated with 2,3-bis(3'-hydroxybenzyl)butyrolactone] results in increased expression of CSE1L mRNA (PMID 19167446)
- [Coumestrol co-treated with Resveratrol] results in increased expression of CSE1L mRNA (PMID 19167446)
- [Coumestrol co-treated with Resveratrol] results in increased expression of CSNK1G1 mRNA (PMID 19167446)
- [Coumestrol co-treated with 2,3-bis(3'-hydroxybenzyl)butyrolactone] results in increased expression of CSPG5 mRNA (PMID 19167446)
- [Coumestrol co-treated with 2,3-bis(3'-hydroxybenzyl)butyrolactone] results in decreased expression of CSRNP2 mRNA (PMID 19167446)
- [Coumestrol co-treated with Resveratrol] results in decreased expression of CSRNP2 mRNA (PMID 19167446)
- [Coumestrol co-treated with Resveratrol] results in decreased expression of CSTA mRNA (PMID 19167446)
- [Coumestrol co-treated with 2,3-bis(3'-hydroxybenzyl)butyrolactone] results in increased expression of CTDSPL2 mRNA (PMID 19167446)
- [Coumestrol co-treated with Resveratrol] results in increased expression of CTDSPL2 mRNA (PMID 19167446)
- [Coumestrol co-treated with 2,3-bis(3'-hydroxybenzyl)butyrolactone] results in increased expression of CTNNAL1 mRNA (PMID 19167446)
- [Coumestrol co-treated with ESR1 protein] results in increased expression of CTNNAL1 mRNA (PMID 18310284)
- [Coumestrol co-treated with Resveratrol] results in increased expression of CTNNAL1 mRNA (PMID 19167446)
- ESR2 protein affects the reaction [[Coumestrol co-treated with ESR1 protein] results in increased expression of CTNNAL1 mRNA] (PMID 18310284)
- [Coumestrol co-treated with Resveratrol] results in decreased expression of CTNND1 mRNA (PMID 19167446)
- [Coumestrol co-treated with Resveratrol] results in decreased expression of CTNND2 mRNA (PMID 19167446)
- [Coumestrol co-treated with Resveratrol] results in increased expression of CTPS1 mRNA (PMID 19167446)
- [Coumestrol co-treated with 2,3-bis(3'-hydroxybenzyl)butyrolactone] results in increased expression of CTR9 mRNA (PMID 19167446)
- [Coumestrol co-treated with Resveratrol] results in increased expression of CTR9 mRNA (PMID 19167446)
- [Coumestrol co-treated with Resveratrol] results in decreased expression of CTSH mRNA (PMID 19167446)
- [Coumestrol co-treated with Resveratrol] results in increased expression of CTSV mRNA (PMID 19167446)
- [Coumestrol co-treated with 2,3-bis(3'-hydroxybenzyl)butyrolactone] results in decreased expression of CTTN mRNA (PMID 19167446)
- [Coumestrol co-treated with 2,3-bis(3'-hydroxybenzyl)butyrolactone] results in decreased expression of CTTNBP2NL mRNA (PMID 19167446)
- [Coumestrol co-treated with Resveratrol] results in decreased expression of CTTNBP2NL mRNA (PMID 19167446)
- [Coumestrol co-treated with ESR1 protein] results in increased expression of CXCL12 mRNA (PMID 18310284)
- [Coumestrol co-treated with Resveratrol] results in increased expression of CXCL12 mRNA (PMID 19167446)
- ESR1 protein inhibits the reaction [Coumestrol results in increased expression of CXCL12 mRNA] (PMID 23384675)
- ESR2 protein affects the reaction [[Coumestrol co-treated with ESR1 protein] results in increased expression of CXCL12 mRNA] (PMID 18310284)
- [Coumestrol co-treated with 2,3-bis(3'-hydroxybenzyl)butyrolactone] results in increased expression of CXXC5 mRNA (PMID 19167446)
- [Coumestrol co-treated with 2,3-bis(3'-hydroxybenzyl)butyrolactone] results in decreased expression of CYB5R1 mRNA (PMID 19167446)
- [Coumestrol co-treated with Resveratrol] results in decreased expression of CYB5R1 mRNA (PMID 19167446)
- [Coumestrol co-treated with Resveratrol] results in increased expression of CYP1B1 mRNA (PMID 19167446)
- [Coumestrol co-treated with 2,3-bis(3'-hydroxybenzyl)butyrolactone] results in increased expression of CYP2R1 mRNA (PMID 19167446)
- [Coumestrol co-treated with 2,3-bis(3'-hydroxybenzyl)butyrolactone] results in decreased expression of CYRIB mRNA (PMID 19167446)
- [Coumestrol co-treated with 2,3-bis(3'-hydroxybenzyl)butyrolactone] results in decreased expression of DANCR mRNA (PMID 19167446)
- [Coumestrol co-treated with 2,3-bis(3'-hydroxybenzyl)butyrolactone] results in increased expression of DARS2 mRNA (PMID 19167446)
- [Coumestrol co-treated with 2,3-bis(3'-hydroxybenzyl)butyrolactone] results in increased expression of DBF4 mRNA (PMID 19167446)
- [Coumestrol co-treated with Resveratrol] results in increased expression of DBF4 mRNA (PMID 19167446)
- [Coumestrol co-treated with 2,3-bis(3'-hydroxybenzyl)butyrolactone] results in decreased expression of DBN1 mRNA (PMID 19167446)
- [Coumestrol co-treated with Resveratrol] results in decreased expression of DBN1 mRNA (PMID 19167446)
- [Coumestrol co-treated with 2,3-bis(3'-hydroxybenzyl)butyrolactone] results in increased expression of DCAF15 mRNA (PMID 19167446)
